Correction to: Pyroptosis: a new paradigm of cell death for fighting against cancer
Correction to: Pyroptosis: a new paradigm of cell death for fighting against cancer. Yixin Tan, et al. J Exp Clin Cancer Res. 2021;40:219. PMC8247097, F1

The canonical inflammasome and non-canonical inflammasome pathway in pyroptosis. The canonical inflammasome is assembled in response to exogenous pathogens and endogenous damage by intracellular sensor proteins, including NLRP1b, NLRC4, NLRP3, AIM2 and Pyrin. The canonical inflammasomes recruit pro-caspase 1 through inflammasome adaptor protein ASC, leading self-cleavage and activation of caspase 1. Active caspase 1 cleaves pro-inflammatory cytokines pro-IL-1β, pro-IL-18, leading to maturation of IL-1β, IL-18. Active caspase 1 cleaves GSDMD protein at the middle linker, liberating the cytotoxic N-terminus to form pore on plasma membrane, which allows the release of mature IL-1β, IL-18. In non-canonical pathway, LPS directly binds to murine pro-caspase 11 or its human homologs pro-caspase 4 and 5, leading activation of caspase 11/4/5. In non-canonical inflammasome pathway, cleavage of GSDMD is executed by active caspase 11 or caspase 4 and 5 upon direct binding of cytosolic LPS. Chemotherapy drugs could induce pyroptosis in epithelial cells through activating mitochondrial death machinery and caspase 3. In this case, GSDME is cleaved by active caspase 3. GSDME-N in turn activates NLRP3 inflammasome, leading to activation of caspase 1/GSDMD cascade, which promotes maturation of IL-1β, IL-18. Gasdermins could be cleaved by Lymphocyte-derived granzymes proteases, unleashing the pore-formation ability to trigger pyroptosis of cancer cells

Candidate Homo sapiens genes, from OCR of the figure and alias matching: NLRP3, NLRC4, AIM2, NLRP1, IL18, IL13, IL1B, HMGB1, BAX, BAD, GZMB, GZMA, IL10
Candidate Mus musculus genes, from OCR of the figure and alias matching: Nlrp3, Nlrc4, Aim2, Il18, Il13, Il1b, Hmgb1, Bax, Bad, Gzmb, Gzma, Il10
